# Totiviridae RNA-directed RNA polymerase
KEGG ortholog K26724
Symbol: RdRp

[Functional classification]
  KEGG Orthology (KO) > Not Included in Pathway or Brite > Unclassified: genetic information processing > Viral proteins
